MNXR153925: 3R-3-Hydroxybutanoyl-acyl-carrier-protein hydro-lyase

Reaction: R-3-Hydroxybutanoyl-acyl-carrier protein (MNXM1094089) = But-2-enoyl-[acyl-carrier protein] (MNXM728705) + H2O (WATER)
Not balanced or not checked.
Compounds:
- R-3-Hydroxybutanoyl-acyl-carrier protein (MNXM1094089; biggM:r3hbACP)
- But-2-enoyl-[acyl-carrier protein] (MNXM728705; biggM:but2eACP), C15H25N2O8PS*, charge -1, SMILES [*]OP(=O)([O-])OCC(C)(C)C(O)C(=O)NCCC(=O)NCCSC(=O)C=CC
- H2O (WATER; mnx:WATER), H2O, charge 0, SMILES [H]O[H]

The same reaction in each source database:
- BiGG 3HACPH (3R-3-Hydroxybutanoyl-acyl-carrier-protein hydro-lyase): But-2-enoyl-[acyl-carrier protein] + H2O H2O = R-3-Hydroxybutanoyl-acyl-carrier protein
